Pathway figure: Network constructed by STRING utilizing the KEGG pathway HG0512
Paper: GETgene-AI: a framework for prioritizing actionable cancer drug targets. Adrian Gu, et al. Front Syst Biol. 2025;5(NA). PMC12515665, F3
Possible Homo sapiens genes, matched automatically to the figure's text: TGFA, ARHGEF6, PIK3R2, PIK3R3, PIK3CD, PLD1, RAC3, PLD2, RALBP1, RAC2, RALB, RALA, PIK3R1, CDC42, JAK1, PIK3CB, RALGDS, EGF, ERBB2, PIK3CA, RPS6KB1, KRAS, RPS6KB2, EGFR, MAPK9, MAP2K1, RELA, SMAD3, SMAD2, ARAF, STAT3, AKT1, SMAD4, AKT2, AKT3, BRAF, CCND1, BRCA2, CDKN2A, TP53, CDK4, GADD45G, POLK, MARK1, CDKN1A, BCL2L1, CASP9, IKBKB, IKBKG, CHUK, CDK6, DDB2, RB1, BAX, BAK1, BAD

Caption: Network constructed by STRING utilizing the KEGG pathway HG0512. Content inside each node is known or predicted 3days structure of protein. Turquoise edges mean Protein-protein interactions from curated databases, purple means experimentally determined. Green, red, and dark blue edges indicate predicted Protein-protein interactions. Light green edges represent text mining, black represents co-expression, and light purple represents protein homology
